Organism: Mus musculus

Ligands in cell-cell communication lists:
- Hspa8 (Heat shock cognate 71 kDa protein): listed by CellTalkDB; PMID 17636261

Receptor: Aqp2
Protein name: Aquaporin-2